CTP biosynthesis via de novo pathway in Campylobacter hominis (strain ATCC BAA-381 / DSM 21671 / CCUG 45161 / LMG 19568 / NCTC 13146 / CH001A)

Class: Pyrimidine metabolism

Sub-pathway: UDP from UMP (UMPK route)
Step 1 of 1: Uridylate kinase, gene pyrH (CHAB381_1283), UniProt A7I2U3, EC 2.7.4.22
  UMP + ATP = UDP + ADP [RHEA:24400]
  Regulation: Allosterically activated by GTP. Inhibited by UTP.
  Location: Cytoplasm
  Evidence for the pathway: by sequence model
